# FLI1
Organism: Homo sapiens

Complexes listed under this subunit:
1. FLI1 x4 [PDB; PDB:9mwy, PDB:6vg2, PDB:5e8i, PDB:9mx9, PDB:9mx8, PDB:5e8g, PDB:5jvt, PDB:9mxa]